1,2,3,6,7,8-Hexachlorodibenzofuran
KEGG compound C18109
Also called: 1,2,3,6,7,8-HxCDF; PCDF 121

Properties
Formula: C12H2Cl6O
Exact mass: 371.8237
Mol weight: 374.8617

Pathways
Dioxin degradation (map00621)

Classification
Endocrine disrupting compounds > Dioxins and dioxin-like compounds > PCDFs

Cross-references
CAS: 57117-44-9
PubChem: 96024326
ChEBI: 81511
NIKKAJI: J364.339E
